A lipid-related gene of Danio rerio (LIPID MAPS Proteome Database).

Catalytic Activity: Palmitoyl-CoA + [protein]-L-cysteine = [protein]-S-palmitoyl-L-cysteine + CoA.
Similarity: Belongs to the DHHC palmitoyltransferase family.
Similarity: Contains 1 DHHC-type zinc finger.
Similarity: Contains DHHC-type zinc finger.
GO function: protein-cysteine S-palmitoyltransferase activity (IEA); zinc ion binding (IEA)
GO component: integral component of membrane (IEA)
Domains: Zinc finger, DHHC-type, palmitoyltransferase

This is zdhhc18a, zinc finger, DHHC-type containing 18a (Danio rerio).